# nuclear inhibitor of protein phosphatase 1
KEGG ortholog K13216
Symbol: PPP1R8, NIPP1
EC: 3.1.4.-

Functional classification
KEGG Orthology (KO) > Brite Hierarchies > Protein families: metabolism > Protein phosphatases and associated proteins
KEGG Orthology (KO) > Brite Hierarchies > Protein families: genetic information processing > Spliceosome
Protein phosphatases and associated proteins > Protein serine/threonine phosphatases > Phosphoprotein phosphatases (PPPs) > Protein phosphatase-1 > PP1-interacting proteins (PIPs)
Spliceosome > Other splicing related proteins > Spliceosome associated proteins (SAPs) > Other SAPs

Genes in model organisms
Homo sapiens (human): PPP1R8
Mus musculus (house mouse): Ppp1r8
Drosophila melanogaster (fruit fly): NiPp1
Caenorhabditis elegans (nematode): sut-6
Arabidopsis thaliana (thale cress): AT5G47790
Rattus norvegicus (rat): Ppp1r8
Danio rerio (zebrafish): ppp1r8a, ppp1r8b
Oryza sativa japonica (Japanese rice): 4345277

Cross-references
GO: 0004864 0008599

References
Jin Q et al. The protein phosphatase-1 (PP1) regulator, nuclear inhibitor of PP1 (NIPP1), interacts with the polycomb group protein, embryonic ectoderm development (EED), and functions as a transcriptional repressor. J Biol Chem 278:30677-85 (2003) doi:10.1074/jbc.M302273200
Van Eynde A et al. The nuclear scaffold protein NIPP1 is essential for early embryonic development and cell proliferation. Mol Cell Biol 24:5863-74 (2004) doi:10.1128/MCB.24.13.5863-5874.2004
